MNXR186711: reaction in the MetaNetX namespace

Reaction: hn + a metarhodopsin Rh1 = a rhodopsin Rh1
Not balanced or not checked.
Compounds:
- hn (MNXM162292; keggC:C00205)
- a metarhodopsin Rh1 (MNXM97699; metacycM:Metarhodopsin-Rh1), C26H38N2O3*2, charge 0, SMILES [*]N[C@@H](CCCC/N=C/C=C(C)/C=C/C=C(C)/C=C/C1=C(C)CC(O)CC1(C)C)C(=O)O[*]
- a rhodopsin Rh1 (MNXM97705; metacycM:Rhodopsin-Rh1), C26H38N2O3*2, charge 0, SMILES [*]N[C@@H](CCCC/N=C/C=C(C)/C=C\C=C(C)\C=C\C1=C(C)CC(O)CC1(C)C)C(=O)O[*]

The same reaction in each source database:
- ModelSEED rxn46146: hn + Metarhodopsin-Rh1 = Rhodopsin-Rh1
